Tap2 (MGI:MGI:98484)
GO-CAM causal activity model. Organism: Mus musculus.

Annotated activities:
- Tap2 acts causally upstream of or within antigen processing and presentation of endogenous peptide antigen via MHC class I via ER pathway, TAP-dependent [direct assay: PMID 1538753]
- Tap2 acts causally upstream of or within positive regulation of T cell mediated cytotoxicity [mutant phenotype, sequence orthology: GO_REF:0000008, PMID 16299293]
- Tap2 acts causally upstream of or within response to molecule of bacterial origin [mutant phenotype: PMID 16299293]
- Tap2 acts causally upstream of or within antigen processing and presentation of endogenous peptide antigen via MHC class I [sequence orthology: GO_REF:0000008]
- Tap2 acts causally upstream of or within antigen processing and presentation of exogenous protein antigen via MHC class Ib, TAP-dependent [mutant phenotype: PMID 16299293]
- Tap2 acts causally upstream of or within antigen processing and presentation of endogenous peptide antigen via MHC class Ib via ER pathway, TAP-dependent [direct assay: PMID 1538753]
- Tap2 has protein binding; input H2-D1 [physical interaction: PMID 14735325]